One subsystem of iLB1027_lipid, a genome-scale metabolic model of Phaeodactylum tricornutum CCAP 1055/1: 10 reactions and 13 genes.

1. Glyceraldehyde-3-phosphate dehydrogenase (NADP+) (phosphorylating), EC 1.2.1.13, 1.2.1.59
   3-Phospho-D-glyceroyl phosphate + H+ + Nicotinamide adenine dinucleotide phosphate - reduced <=> Glyceraldehyde 3-phosphate + Nicotinamide adenine dinucleotide phosphate + Phosphate  (chloroplast)
   Genes: GapC1

2. Triosephosphate isomerase, EC 5.3.1.1
   Dihydroxyacetone phosphate <=> Glyceraldehyde 3-phosphate  (chloroplast)
   Genes: PHATRDRAFT_18228 or PHATRDRAFT_50738

3. Transketolase 1, EC 2.2.1.1
   Alpha-D-Ribose 5-phosphate + D-Xylulose 5-phosphate <=> Glyceraldehyde 3-phosphate + Sedoheptulose 7-phosphate  (chloroplast)
   Genes: PHATRDRAFT_41856

4. Transketolase 2
   D-Fructose 6-phosphate + Glyceraldehyde 3-phosphate <=> D-Erythrose 4-phosphate + D-Xylulose 5-phosphate  (chloroplast)
   Genes: PHATRDRAFT_41856

5. D-Ribulose-5-Phosphate 3-Epimerase, EC 5.1.3.1
   D-Ribulose 5-phosphate <=> D-Xylulose 5-phosphate  (chloroplast)
   Genes: Rpe

6. Fructose-bisphosphate aldolase, chloroplast, EC 4.1.2.13
   D-Fructose 1,6-bisphosphate <=> Dihydroxyacetone phosphate + Glyceraldehyde 3-phosphate  (chloroplast)
   Genes: FbaC2 or PHATRDRAFT_draft825 or PHATRDRAFT_41423

7. Phosphoglycerate kinase, chloroplast, EC 2.7.2.3
   3-Phospho-D-glyceroyl phosphate + ADP <=> 3-Phospho-D-glycerate + ATP  (chloroplast)
   Genes: PHATRDRAFT_29157

8. Beta-D-Fructose 1,6-bisphosphate 1-phosphohydrolase, chloroplast, EC 3.1.3.11
   D-Fructose 1,6-bisphosphate + H2O => D-Fructose 6-phosphate + Phosphate  (chloroplast)
   Genes: PHATRDRAFT_31994 or PHATRDRAFT_2793

9. Ribose-5-phosphate isomerase, EC 5.3.1.6
   Alpha-D-Ribose 5-phosphate <=> D-Ribulose 5-phosphate  (chloroplast)
   Genes: PHATRDRAFT_13382

10. Phosphoribulokinase, EC 2.7.1.19
   ATP + D-Ribulose 5-phosphate => ADP + H+ + D-Ribulose 1,5-bisphosphate  (chloroplast)
   Genes: PHATRDRAFT_10208

Genes: PHATRDRAFT_18228, PHATRDRAFT_50738, GapC1, PHATRDRAFT_29157, Rpe, PHATRDRAFT_41856, PHATRDRAFT_31994, PHATRDRAFT_2793, FbaC2, PHATRDRAFT_draft825, PHATRDRAFT_41423, PHATRDRAFT_10208, PHATRDRAFT_13382

Subsystem: Calvin-Benson cycle